Lipopolysaccharide biosynthesis in Psychrobacter sp. (strain PRwf-1)

Class: Bacterial outer membrane biogenesis

Member: 3-deoxy-manno-octulosonate cytidylyltransferase, gene kdsB (PsycPRwf_1393), UniProt A5WF97, EC 2.7.7.38
  3-deoxy-alpha-D-manno-oct-2-ulosonate + CTP = CMP-3-deoxy-beta-D-manno-octulosonate + diphosphate [RHEA:23448]
  Location: Cytoplasm
  Function: Activates KDO (a required 8-carbon sugar) for incorporation into bacterial lipopolysaccharide in Gram-negative bacteria.
  Evidence for the pathway: by sequence model
